The Putative Firmicute Phage Holin (YvrJ) Family (TC 1.E.62)

Transporter Classification Database family. Class 1: Channels/Pores; subclass 1.E: Holins. 8 transport systems.

1.E.62.1.1  Putative holin of 49 aas and 1 N-terminal TMS
  Example: Holin of Bacillus phage VioletteMad
  Protein: QDH50315 - QDH50315.1 holin - Bacillus phage VioletteMad - 1 TMS

1.E.62.1.2  Putative holin; member of the YvrJ family
  Example: YvrJ family protein of Caldanaerobius fijiensis
  Protein: WP_073345581 - WP_073345581.1 YvrJ family protein - Caldanaerobius fijiensis

1.E.62.1.3  Putative holin, member of the YvrJ family, of 60 aas and 1 N-terminal TMS
  Example: YvrJ family protein of Carnobacterium alterfunditum
  Protein: WP_034546087.1 - YvrJ family protein - Carnobacterium alterfunditum - 1 TMS

1.E.62.1.4  YvrJ family protein of 50 aas and 1 TMS
  Example: YvrJ protein of Peptoanaerobacter stomatis
  Protein: WP_009529622.1 - YvrJ family protein - Peptoanaerobacter stomatis - 1 TMS

1.E.62.1.5  Uncharacterized YvrJ family protein of 60 aas and 1 TMS
  Example: UP of Pelotomaculum schinkii
  Protein: TEB06505.1 - YvrJ protein family protein - Pelotomaculum schinkii - 1 TMS

1.E.62.1.6  Uncharacterized YvrJ family protein of 48 aas and 1 TMS
  Example: UP of Kurthia zopfii
  Protein: WP_109350251.1 - YvrJ family protein - Kurthia zopfii - 1 TMS

1.E.62.1.7  Uncharacterized YvrJ family protein of 71 aas and 1 N-terminal TMS
  Example: YvrJ family protein of Aminomonas paucivorans
  Protein: WP_006300053.1 - YvrJ family protein - Aminomonas paucivorans - 1 TMS

1.E.62.1.8  Uncharacterized YvrJ family member of 49 aas and 1 TMS
  Example: UP of Selenomonas ruminantium
  Protein: WP_072024012.1 - YvrJ family protein - Selenomonas ruminantium - 1 TMS